rosemary oil
Homo sapiens, Comparative Toxicogenomics Database, MeSH C053775

Rosemary oil results in increased expression of mRNA:
- ABCB1, CYP2B6, CYP3A4, NR1I2 (PMID 30071242)

Interactions in context:
- NR1I2 protein affects the reaction [rosemary oil results in increased expression of CYP3A4 mRNA] (PMID 30071242)
- rosemary oil inhibits the reaction [TNF protein results in decreased expression of ICAM1 mRNA] (PMID 20116392)
- rosemary oil inhibits the reaction [TNF protein results in decreased expression of ICAM1 protein] (PMID 20116392)

Effects on cell and tissue processes:
- rosemary oil results in decreased cellular metabolic process, in HeLa Cells (PMID 33159585)
- rosemary oil results in decreased cellular metabolic process, in Caco-2 Cells (PMID 33159585)
- rosemary oil results in decreased cellular metabolic process, in Cell Line, Transformed (PMID 33159585)
